EC 3.2.2.14, NMN nucleosidase (SABIO-RK enzyme)
Other names: nicotinamide-nucleotide phosphoribohydrolase; NMNase; nicotinamide mononucleotide nucleosidase; nicotinamide mononucleotidase; NMN glycohydrolase; NMNGhase
Class: Hydrolases > Glycosidases > Hydrolysing N-glycosyl compounds

Reactions measured:
- H2O + Nicotinamide nucleotide <-> D-Ribose 5-phosphate + Nicotinamide